Pathway figure: Selective inhibition of cyclooxygenase‐2 by enflicoxib, its enantiomers and its main metabolites in vitro in canine blood
Paper: Selective inhibition of cyclooxygenase‐2 by enflicoxib, its enantiomers and its main metabolites in vitro in canine blood. Josep Solà, et al. J Vet Pharmacol Ther. 2022 May;45(3):235-244. PMC9306928, F1

Caption: Metabolic pathway of enflicoxib showing the chemical structures of enflicoxib, its active pyrazol metabolite and its hydroxylated pyrazoline major metabolite M8. Asterisks indicate chiral centres. (Extracted from Solà et al., )
